# The Integral Membrane Protein (8 -10 TMSs) YeiB or DUF418 (YeiB) Family (TC 9.B.169)

Transporter Classification Database family. Class 9: Incompletely Characterized Transport Systems; subclass 9.B: Putative transport proteins. Superfamily: Transmembrane Acyl Transferease (TmAT) Superfamily.

The E. coli YeiB and B. subtilis YxaH proteins contain Pfam domains YeiB (the whole protein) and DUF418 (the C-terminal 4-5 TMS domain). This TC family includes proteins annotated as having DUF1624 and DUF5009 domains as well as DUF418. This family may be distantly related to TC family 9.B.97.